Binding proteins
Regulation and function of P-Rex family Rac-GEFs. Heidi CE Welch. Small GTPases. 2015 Apr-Jun;6(2):49-70. PMC4601503, F3

Binding proteins. (A) Direct binding partners of P-Rex1 (1) and P-Rex2 (2). Considering their size and the abundance of protein interaction domains in P-Rex family Rac-GEFs, remarkably few proteins have been identified that bind directly. The substrate Rac and the activator Gβγ bind directly to the DH domain and the phosphoinositide activator PIP3 to the PH domain. PP1α-binds directly to the RVXF motif and dephosphorylates S1165 of P-Rex1, another direct mechanism of activation. PKA directly inactivates P-Rex1 (P-Rex2 was not tested) but the binding and targets sites are unknown (as denoted by the question mark). Apart from these regulators, mTOR and PTEN are known to bind directly. P-Rex1 and P-Rex2 bind to mTOR through their DEP domains and form part of TORC1 and TORC2. P-Rex1 affects mTOR responses, but it is unclear whether up- or downstream. P-Rex2, but not P-Rex1, binds to the tumor suppressor PTEN through its PH domain, thus inhibiting PTEN phosphatase activity, although the IP4P domain also contributes to PTEN binding. Additional interactions, which may be indirect, are seen in vivo. Unidentified serine kinases regulate P-Rex1 activity upon RTK stimulation of breast cancer cells, and PKCδ or Akt regulate its activity upon overexpression in COSphox cells. P-Rex2 interacts with IGF1 receptor in HEK-293 cells. P-Rex1 interacts with Akt1 in overexpressing HEK-293 cells, likely through TORC, with overexpressed PDGFRβ in immortalized human fibroblasts, with ephrin-B1 in mouse embryonic cortex, with EHBP1 in prostate cancer cells, with the Rap1-GTP binding domain of RalGDS in HUVECs, and its isolated PDZ domains interact with Edg1 in overexpressing HEK-293 cells. Arrows denote activation, blunt ends show inhibition, and bobble-ends show direct binding. (B) Roles of P-Rex1 and P-Rex2 in Insulin signaling. Insulin or IGF-1 binding stimulate the Insulin receptor which leads to activation of tyrosine-kinase sensitive class 1A PI3Ks. These PI3Ks produce PIP3 which directly activates both P-Rex1 and P-Rex2 to stimulate Rac GTP-loading and Rac-dependent responses such as cell migration. P-Rex2, but not P-Rex1, inhibits PTEN, thereby blocking the removal of PIP3 by PTEN and enhancing PI3K signaling. PIP3 also directly activates PDK1 which activates Akt by phosphorylating T308 and the downstream signaling cascade that stimulates cell growth. In addition, PIP3 activates the TORC2 complex (=PDK2), leading to further activation of Akt (phospho-S473), and activation of Rac through an unknown pathway that may involve P-Rex. P-Rex1 and P-Rex2 also both directly bind to the TORC1 and TORC2 complexes, although it is still unclear how this affects both mTOR signaling and P-Rex activity.

Text mining of the figure suggests these Homo sapiens genes: MTOR, PTEN, PDK1
Text mining of the figure suggests these Mus musculus genes: Mtor, Dh, Pten, Pdk1, Rac1
